Relations of Homo sapiens HMOX2 in KEGG, through Pathway Commons
The pairs below are inferred automatically from reactions and complexes. Any citations are for those, not for the pair itself.

HMOX2 catalyses a step that precedes the step catalysed by ACADL; ACADM; ACADS; ACADSB; ACADVL; ACOX1; ACOX3; ENPP1; GCDH; GPD2; IVD; MECR; PIPOX; PRODH2; SDHA.